Pathway figure: RAB31 marks and controls an ESCRT-independent exosome pathway
Paper: RAB31 marks and controls an ESCRT-independent exosome pathway. Denghui Wei, et al. Cell Res. 2021 Feb;31(2):157-177. PMC8027411, F9
Automatic matches of the figure's words to Homo sapiens gene names (unchecked): RAB31, CD63, TBC1D28, TBC1D2B

Caption: EGFR are endocytosed into cells to form signaling endosomes (SE) and early endosomes (EE) regulated by RAB5, and then are transported from early to late endosomes (LE) regulated by transition from RAB5 to RAB7. a At this time, ESCRT machinery sorts the ubiquitylated EGFR into intraluminal vesicles (ILVs) that are destined to lysosomes for degradation by the fusion of multivesicular endosomes (MVEs) with lysosomes regulated by RAB7. b However, high RAB31, guarding on the late endosomes, encounters active EGFR and can be activated via tyrosine phosphorylation by EGFR, and then active RAB31 engages FLOTs in lipid rafts to drive EGFR entry into MVEs to form ILVs. Meanwhile, RAB31 recruits TBC1D2B to inactivate RAB7 preventing the fusion of MVEs with lysosomes, thereby enabling that the sequestered EGFR ILVs are secreted as exosomes. c Representative image of MVE membrane budding to form ILVs driven by the active RAB31 in NCI-H1975 cells. The white triangles indicate the budding moments of MVE membrane. Immunofluorescence of endogenous RAB31 (green) and CD63 (red) in NCI-H1975 cells. Scale bar, 5 μm.
